butylidenephthalide
Homo sapiens, Comparative Toxicogenomics Database, MeSH C026105

Butylidenephthalide results in decreased expression of protein:
- ANXA5, ATP5F1B, CALR, EEF1A1, EEF1A2, EIF4A1, ELAVL1, ENO1, HNRNPA3, HNRNPF, HSP90AB1, LDHA, NUCLEOLIN, PCNA, PGK1, PHB1, PRPS1, PSMD11, RPSA, TPT1, WAS, YBX1 (PMID 23770345)
- CCND1, CCNE1, CDK2, CDK4, CDK6, MKI67 (PMID 16987298)

Butylidenephthalide results in increased expression of protein:
- ARHGAP1, ARHGDIA, ATP5F1A, BIK, C1QBP, CYCS, DDIT3, EEF2, ERN1, FUS, GOT1, HNRNPD, HSPA5, MIF, NME1, PPP2R1A, PSMA1, SF3B3, SFN, TUFM (PMID 23770345)
- AIFM1, BAX, CDKN1A, CDKN2A, FAS, TP53 (PMID 16987298)

Butylidenephthalide results in increased cleavage of protein:
- CASP3, CASP8, CASP9 (PMID 16987298)

Butylidenephthalide results in increased expression of mRNA:
- CYP1A1 (PMID 29191726)

Butylidenephthalide results in decreased phosphorylation of protein:
- RB1 (PMID 16987298)

Butylidenephthalide results in increased phosphorylation of protein:
- TP53 (PMID 16987298)

Interactions in context:
- [butylidenephthalide co-treated with ligustilide] inhibits the reaction [Tetrachlorodibenzodioxin results in increased activity of AHR protein] (PMID 29191726)
- butylidenephthalide inhibits the reaction [Tetrachlorodibenzodioxin results in increased activity of AHR protein] (PMID 29191726)
- butylidenephthalide inhibits the reaction [Tetrachlorodibenzodioxin results in increased expression of CYP1A1 mRNA] (PMID 29191726)

Effects on cell and tissue processes:
- butylidenephthalide affects apoptotic mitochondrial changes, in Prostate, Cell Line, Tumor (PMID 23770345)
- butylidenephthalide results in decreased cell population proliferation, in Cell Line, Tumor (PMID 16987298)
- butylidenephthalide affects Fas signaling pathway, in Prostate, Cell Line, Tumor (PMID 23770345)
- butylidenephthalide affects G0 to G1 transition, in Cell Line, Tumor (PMID 16987298)
- butylidenephthalide affects positive regulation of apoptotic process, in Prostate, Cell Line, Tumor (PMID 23770345)
- butylidenephthalide results in increased positive regulation of apoptotic process, in Cell Line, Tumor (PMID 16987298)
- butylidenephthalide affects positive regulation of endoplasmic reticulum stress-induced intrinsic apoptotic signaling pathway, in Prostate, Cell Line, Tumor (PMID 23770345)
- butylidenephthalide affects regulation of cell cycle, in Prostate, Cell Line, Tumor (PMID 23770345)
- butylidenephthalide results in increased regulation of mitotic cell cycle, in Cell Line, Tumor (PMID 16987298)
